A KEGG ortholog group

Functional classification:
* KEGG Orthology (KO) > Brite Hierarchies > Protein families: signaling and cellular processes > Proteoglycans
* Proteoglycans > Extracellular matrix (ECM) proteoglycans > Others

The ortholog described above: testican
KEGG ortholog K08136
Symbol: SPOCK

Genes in model organisms:
* Homo sapiens (human): SPOCK3, SPOCK1, SPOCK2
* Mus musculus (house mouse): Spock1, Spock3, Spock2
* Rattus norvegicus (rat): Spock3, Spock1, Spock2
* Danio rerio (zebrafish): spock2, spock1, 141376894, spock3

References:
* Alliel PM et al. Testican, a multidomain testicular proteoglycan resembling modulators of cell social behaviour. Eur J Biochem 214:347-50 (1993) PMID:8389704
* Vannahme C et al. Molecular cloning of testican-2: defining a novel calcium-binding proteoglycan family expressed in brain. J Neurochem 73:12-20 (1999) doi:10.1046/j.1471-4159.1999.0730012.x
